OptFlux repository model iTZ479: Fatty Acid Synthesis
Organism: Thermotoga maritima MSB8
20 reactions and 8 genes.

- Acetyl-CoA + ATP + Bicarbonate => ADP + H+ + Malonyl-CoA + Phosphate in the cytoplasm. acetyl-CoA carboxylase (EC 6.4.1.2), encoded by TM_0716 and TM_0717.
- acyl carrier protein + Malonyl-CoA <=> Coenzyme A + Malonyl-[acyl-carrier protein] in the cytoplasm. Malonyl-CoA-ACP transacylase (EC 2.3.1.-, 2.3.1.0, 2.3.1.39), encoded by TM_0798.
- Acetoacetyl-ACP + 11 H+ + 3 Malonyl-[acyl-carrier protein] + 8 Nicotinamide adenine dinucleotide phosphate - reduced => 3 acyl carrier protein + 3 CO2 + Decanoyl-ACP (n-C10:0ACP) + 4 H2O + 8 Nicotinamide adenine dinucleotide phosphate in the cytoplasm. Fatty acid biosynthesis (n-C10:0), encoded by TM_0798 and TM_0802 and (TM_1724 or TM_1169) and TM_0800 and TM_0801.
- acyl carrier protein + Acetyl-CoA => Acetyl-ACP + Coenzyme A in the cytoplasm. Acetyl-CoA ACP transacylase, encoded by TM_0802.
- Acetyl-ACP + H+ + Malonyl-[acyl-carrier protein] => acyl carrier protein + Acetoacetyl-ACP + CO2 in the cytoplasm. beta-ketoacyl-ACP synthase (EC 2.3.1.-, 2.3.1.179, 2.3.1.180), encoded by TM_0802.
- Decanoyl-ACP (n-C10:0ACP) + 3 H+ + Malonyl-[acyl-carrier protein] + 2 Nicotinamide adenine dinucleotide phosphate - reduced => acyl carrier protein + CO2 + Dodecanoyl-ACP (n-C12:0ACP) + H2O + 2 Nicotinamide adenine dinucleotide phosphate in the cytoplasm. Fatty acid biosynthesis (n-C12:0), encoded by TM_0798 and TM_0802 and (TM_1724 or TM_1169) and TM_0800 and TM_0801.
- Dodecanoyl-ACP (n-C12:0ACP) + 3 H+ + Malonyl-[acyl-carrier protein] + 2 Nicotinamide adenine dinucleotide phosphate - reduced => acyl carrier protein + CO2 + H2O + Myristoyl-ACP (n-C14:0ACP) + 2 Nicotinamide adenine dinucleotide phosphate in the cytoplasm. Fatty acid biosynthesis (n-C14:0), encoded by TM_0798 and TM_0802 and (TM_1724 or TM_1169) and TM_0800 and TM_0801.
- 3 H+ + Malonyl-[acyl-carrier protein] + Myristoyl-ACP (n-C14:0ACP) + 2 Nicotinamide adenine dinucleotide phosphate - reduced => acyl carrier protein + CO2 + H2O + 2 Nicotinamide adenine dinucleotide phosphate + Palmitoyl-ACP (n-C16:0ACP) in the cytoplasm. Fatty acid biosynthesis (n-C16:0), encoded by TM_0798 and TM_0802 and (TM_1724 or TM_1169) and TM_0800 and TM_0801.
- 3 H+ + Malonyl-[acyl-carrier protein] + 2 Nicotinamide adenine dinucleotide phosphate - reduced + Palmitoyl-ACP (n-C16:0ACP) => acyl carrier protein + CO2 + H2O + 2 Nicotinamide adenine dinucleotide phosphate + Octadecanoyl-ACP (n-C18:0ACP) in the cytoplasm. Fatty acid biosynthesis (n-C18:0), encoded by TM_0798 and TM_0802 and (TM_1724 or TM_1169) and TM_0800 and TM_0801.
- 3 H+ + Malonyl-[acyl-carrier protein] + 2 Nicotinamide adenine dinucleotide phosphate - reduced + Octadecanoyl-ACP (n-C18:0ACP) => acyl carrier protein + eicosanoyl-ACP (n-C20:0) + CO2 + H2O + 2 Nicotinamide adenine dinucleotide phosphate in the cytoplasm. Fatty acid biosynthesis (n-C20:0), encoded by TM_0798 and TM_0802 and (TM_1724 or TM_1169) and TM_0800 and TM_0801.
- eicosanoyl-ACP (n-C20:0) + 3 H+ + Malonyl-[acyl-carrier protein] + 2 Nicotinamide adenine dinucleotide phosphate - reduced => acyl carrier protein + docosanoyl-ACP (n-C22:0) + CO2 + H2O + 2 Nicotinamide adenine dinucleotide phosphate in the cytoplasm. Fatty acid biosynthesis (n-C22:0), encoded by TM_0798 and TM_0802 and (TM_1724 or TM_1169) and TM_0800 and TM_0801.
- docosanoyl-ACP (n-C22:0) + 3 H+ + Malonyl-[acyl-carrier protein] + 2 Nicotinamide adenine dinucleotide phosphate - reduced => acyl carrier protein + CO2 + H2O + tetracosanoyl-ACP (n-C24:0) + 2 Nicotinamide adenine dinucleotide phosphate in the cytoplasm. Fatty acid biosynthesis (n-C24:0), encoded by TM_0798 and TM_0802 and (TM_1724 or TM_1169) and TM_0800 and TM_0801.
- eicosanoyl-ACP (n-C20:0) + 2 H+ + Malonyl-[acyl-carrier protein] + Nicotinamide adenine dinucleotide phosphate - reduced => acyl carrier protein + dosa-11-enoyl-ACP (n-C20:1) + CO2 + H2O + Nicotinamide adenine dinucleotide phosphate in the cytoplasm. Fatty acid biosynthesis (n-C22:1), encoded by TM_0798 and TM_0802 and (TM_1724 or TM_1169) and TM_0800 and TM_0801.
- 2 H+ + Malonyl-[acyl-carrier protein] + Nicotinamide adenine dinucleotide phosphate - reduced + Octadecanoyl-ACP (n-C18:0ACP) => acyl carrier protein + cis-eicosa-11-enoyl-[acyl-carrier protein] (n-C20:1) + CO2 + H2O + Nicotinamide adenine dinucleotide phosphate in the cytoplasm. Fatty acid biosynthesis (n-C20:1), encoded by TM_0798 and TM_0802 and (TM_1724 or TM_1169) and TM_0800 and TM_0801.
- 2 H+ + Malonyl-[acyl-carrier protein] + Nicotinamide adenine dinucleotide phosphate - reduced + Palmitoyl-ACP (n-C16:0ACP) => acyl carrier protein + CO2 + H2O + Nicotinamide adenine dinucleotide phosphate + cis-octadec-11-enoyl-[acyl-carrier protein] (n-C18:1) in the cytoplasm. Fatty acid biosynthesis (n-C18:1), encoded by TM_0798 and TM_0802 and (TM_1724 or TM_1169) and TM_0800 and TM_0801.
- H+ + Malonyl-[acyl-carrier protein] + Palmitoyl-ACP (n-C16:0ACP) => acyl carrier protein + CO2 + H2O + Octadecynoyl-ACP (n-C18:2ACP) in the cytoplasm. Fatty acid biosynthesis (n-C18:2), encoded by TM_0798 and TM_0802 and (TM_1724 or TM_1169) and TM_0800 and TM_0801.
- 2 H+ + Malonyl-[acyl-carrier protein] + Nicotinamide adenine dinucleotide phosphate - reduced + Palmitoyl-ACP (n-C16:0ACP) => (R)-3-Hydroxyoctadecanoyl-[acyl-carrier protein] + acyl carrier protein + CO2 + Nicotinamide adenine dinucleotide phosphate in the cytoplasm. 3-hydroxy-octadecanoyl-ACP synthesis, encoded by TM_0798 and TM_0802 and (TM_1724 or TM_1169) and TM_0800 and TM_0801.
- 2 H+ + Malonyl-[acyl-carrier protein] + Myristoyl-ACP (n-C14:0ACP) + Nicotinamide adenine dinucleotide phosphate - reduced => acyl carrier protein + CO2 + H2O + cis-hexadec-9-enoyl-[acyl-carrier protein] (n-C16:1) + Nicotinamide adenine dinucleotide phosphate in the cytoplasm. Fatty acid biosynthesis (n-C16:1), encoded by TM_0798 and TM_0802 and (TM_1724 or TM_1169) and TM_0800 and TM_0801.
- 2 H+ + Malonyl-[acyl-carrier protein] + Myristoyl-ACP (n-C14:0ACP) + Nicotinamide adenine dinucleotide phosphate - reduced => R-3-hydroxypalmitoyl-[acyl-carrier protein] + acyl carrier protein + CO2 + Nicotinamide adenine dinucleotide phosphate in the cytoplasm. 3-hydroxy-palmetoyl-ACP synthesis, encoded by TM_0798 and TM_0802 and (TM_1724 or TM_1169) and TM_0800 and TM_0801.
- Dodecanoyl-ACP (n-C12:0ACP) + 2 H+ + Malonyl-[acyl-carrier protein] + Nicotinamide adenine dinucleotide phosphate - reduced => acyl carrier protein + CO2 + H2O + Nicotinamide adenine dinucleotide phosphate + cis-tetradec-7-enoyl-[acyl-carrier protein] (n-C14:1) in the cytoplasm. Fatty acid biosynthesis (n-C14:1), encoded by TM_0798 and TM_0802 and (TM_1724 or TM_1169) and TM_0800 and TM_0801.